# NCEH1 (Neutral cholesterol ester hydrolase 1, Q6PIU2), Homo sapiens

Lipid metabolism enzyme curated in SwissLipids (SLP:000000634). Curated reactions: 1.

1. 1-O-hexadecyl-2-acetyl-sn-glycerol + H2O => 1-O-hexadecyl-sn-glycerol + H+ + acetate (RHEA:38564)